Relations of Homo sapiens EIF2S2 in PhosphoSitePlus, through Pathway Commons

EIF2S2 has its phosphorylation controlled by CSNK2A1 [PMID 16225457, 16987104, 17081983, 18452278, 18578522, 18669648 and 37 more].